Med25 (MGI:MGI:1922863)
GO-CAM causal activity model. Organism: Mus musculus.

Annotated activities:
- Med25 acts causally upstream of or within positive regulation of transcription by RNA polymerase II (occurs in hypertrophic chondrocyte) [genetic interaction: PMID 21427722]
- Med25 has protein binding; input Wwp2 [physical interaction: PMID 21427722]
Other statements:
- Med25 (part of transcription regulator complex) [physical interaction: PMID 21427722]